Reaction: H+ + NADPH + O2 + 17alpha,20alpha-Dihydroxycholesterol <-> H2O + NADP+ + 4-Methylpentanal + 17alpha-Hydroxypregnenolone (SABIO-RK)